GTF2E1: innate immunity interactions
Curated in InnateDB. Organism: Homo sapiens.

ASNS interacts with GTF2E1 (physical association; ASNS dna). chromatin immunoprecipitation assay, hepatocyte, hepatoma cell line, PMID 18840095